COP9 signalosome complex

Organism: Homo sapiens

Subunits
COP9 signalosome complex subunit 2 (COPS2, UniProt P61201). Essential component of the COP9 signalosome complex (CSN), a complex involved in various cellular and developmental processes. The CSN complex is an essential regulator of the ubiquitin (Ubl) conjugation pathway by mediating the deneddylation of the cullin subunits of SCF-type E3 ligase complexes, leading to decrease the Ubl ligase activity of SCF-type complexes such as SCF, CSA or DDB2. The complex is also involved in phosphorylation of p53/TP53, c-jun/JUN, IkappaBalpha/NFKBIA, ITPK1 and IRF8/ICSBP, possibly via its association with CK2 and PKD kinases. CSN-dependent phosphorylation of TP53 and JUN promotes and protects degradation by the Ubl system, respectively. Involved in early stage of neuronal differentiation via its interaction with NIF3L1.
COP9 signalosome complex subunit 3 (COPS3, UniProt Q9UNS2). Component of the COP9 signalosome complex (CSN), a complex involved in various cellular and developmental processes. The CSN complex is an essential regulator of the ubiquitin (Ubl) conjugation pathway by mediating the deneddylation of the cullin subunits of SCF-type E3 ligase complexes, leading to decrease the Ubl ligase activity of SCF-type complexes such as SCF, CSA or DDB2. The complex is also involved in phosphorylation of p53/TP53, c-jun/JUN, IkappaBalpha/NFKBIA, ITPK1 and IRF8/ICSBP, possibly via its association with CK2 and PKD kinases. CSN-dependent phosphorylation of TP53 and JUN promotes and protects degradation by the Ubl system, respectively.
COP9 signalosome complex subunit 4 (COPS4, UniProt Q9BT78). Component of the COP9 signalosome complex (CSN), a complex involved in various cellular and developmental processes. The CSN complex is an essential regulator of the ubiquitin (Ubl) conjugation pathway by mediating the deneddylation of the cullin subunits of SCF-type E3 ligase complexes, leading to decrease the Ubl ligase activity of SCF-type complexes such as SCF, CSA or DDB2. Also involved in the deneddylation of non-cullin subunits such as STON2. The complex is also involved in phosphorylation of p53/TP53, c-jun/JUN, IkappaBalpha/NFKBIA, ITPK1, IRF8/ICSBP and SNAPIN, possibly via its association with CK2 and PKD kinases. CSN-dependent phosphorylation of TP53 and JUN promotes and protects degradation by the Ubl system, respectively.
COP9 signalosome complex subunit 5 (COPS5, UniProt Q92905), EC 3.4.-.-. Probable protease subunit of the COP9 signalosome complex (CSN), a complex involved in various cellular and developmental processes. The CSN complex is an essential regulator of the ubiquitin (Ubl) conjugation pathway by mediating the deneddylation of the cullin subunits of the SCF-type E3 ligase complexes, leading to decrease the Ubl ligase activity of SCF-type complexes such as SCF, CSA or DDB2. The complex is also involved in phosphorylation of p53/TP53, c-jun/JUN, IkappaBalpha/NFKBIA, ITPK1 and IRF8, possibly via its association with CK2 and PKD kinases. CSN-dependent phosphorylation of TP53 and JUN promotes and protects degradation by the Ubl system, respectively. In the complex, it probably acts as the catalytic center that mediates the cleavage of Nedd8 from cullins. It however has no metalloprotease activity by itself and requires the other subunits of the CSN complex. Interacts directly with a large number of proteins that are regulated by the CSN complex, confirming a key role in the complex. Promotes the proteasomal degradation of BRSK2.
COP9 signalosome complex subunit 6 (COPS6, UniProt Q7L5N1). Component of the COP9 signalosome complex (CSN), a complex involved in various cellular and developmental processes. The CSN complex is an essential regulator of the ubiquitin (Ubl) conjugation pathway by mediating the deneddylation of the cullin subunits of SCF-type E3 ligase complexes, leading to decrease the Ubl ligase activity of SCF-type complexes such as SCF, CSA or DDB2. The complex is also involved in phosphorylation of p53/TP53, c-jun/JUN, IkappaBalpha/NFKBIA, ITPK1 and IRF8, possibly via its association with CK2 and PKD kinases. CSN-dependent phosphorylation of TP53 and JUN promotes and protects degradation by the Ubl system, respectively. Has some glucocorticoid receptor-responsive activity. Stabilizes RFWD2/COP1 through reducing RFWD2 auto-ubiquitination and decelerating RFWD2 turnover rate, hence regulates the ubiquitination of RFWD2 targets.
COP9 signalosome complex subunit 8 (COPS8, UniProt Q99627). Component of the COP9 signalosome complex (CSN), a complex involved in various cellular and developmental processes. The CSN complex is an essential regulator of the ubiquitin (Ubl) conjugation pathway by mediating the deneddylation of the cullin subunits of SCF-type E3 ligase complexes, leading to decrease the Ubl ligase activity of SCF-type complexes such as SCF, CSA or DDB2. The complex is also involved in phosphorylation of p53/TP53, c-jun/JUN, IkappaBalpha/NFKBIA, ITPK1 and IRF8/ICSBP, possibly via its association with CK2 and PKD kinases. CSN-dependent phosphorylation of TP53 and JUN promotes and protects degradation by the Ubl system, respectively.
COP9 signalosome complex subunit 1 (GPS1, UniProt Q13098). Essential component of the COP9 signalosome complex (CSN), a complex involved in various cellular and developmental processes. The CSN complex is an essential regulator of the ubiquitin (Ubl) conjugation pathway by mediating the deneddylation of the cullin subunits of SCF-type E3 ligase complexes, leading to decrease the Ubl ligase activity of SCF-type complexes such as SCF, CSA or DDB2. The complex is also involved in phosphorylation of p53/TP53, c-jun/JUN, IkappaBalpha/NFKBIA, ITPK1 and IRF8/ICSBP, possibly via its association with CK2 and PKD kinases. CSN-dependent phosphorylation of TP53 and JUN promotes and protects degradation by the Ubl system, respectively. Suppresses G-protein- and mitogen-activated protein kinase-mediated signal transduction.